Reep2 (MGI:MGI:2385070)
Organism: Mus musculus
Type: Gene Ontology causal activity model

Annotated activities:
- Reep2 acts causally upstream of or within protein transport into membrane raft [direct assay: PMID 20943918]
- Reep2 acts causally upstream of or within sensory perception of sweet taste [genetic interaction: PMID 20943918]
- Reep2 acts causally upstream of or within sensory perception of bitter taste [genetic interaction: PMID 20943918]
- Reep2 has taste receptor binding; input Tas1r3; occurs in circumvallate papillae; occurs in taste receptor cell [physical interaction: PMID 20943918]
- Reep2 has taste receptor binding; input Tas1r2; occurs in circumvallate papillae; occurs in taste receptor cell [physical interaction: PMID 20943918]
Other statements:
- Reep2 (located in plasma membrane (part of circumvallate papillae; part of taste receptor cell)) [direct assay: PMID 20943918]